Target: MRPS24
Organism: Homo sapiens
Identifier: Q96EL2
Protein name: Small ribosomal subunit protein uS3m

Regulation collected from pathway and interaction resources:
AR (Androgen receptor) regulates transcription of MRPS24 [HTRIdb; PMID 20610535]
YY1 (Transcriptional repressor protein YY1) induces transcription of MRPS24 [DoRothEA-A, HOCOMOCO, JASPAR, ORegAnno, DoRothEA confidence A; PMID 22951020]

Intercellular roles and location: intracellular